Text mining of the figure suggests these Homo sapiens genes: NANOG, SOX2, ALOX5

Caption: An overview of the LSCs mechanism that employs fat as fuel. The LSCs are responsible for maintaining the process of lipolysis in adipocytes. This metabolic pathway leads to the breakdown of stored lipids, resulting in the production of free fatty acids. These free fatty acids play a crucial role in enhancing the process of β-oxidation within the cells. Alpha-ketoglutarate is important in providing the building blocks for the synthesis of collagen and amino acids, such as glutamine and glutamate, which are required for these metabolic activities. Glutamine is a necessary ingredient for the survival of cancer stem cells. In hypoxia, a condition characterized by insufficient oxygen supply, it is observed that Nanog exhibits a direct binding affinity toward the enhancer region of the BNIP3L promoter. This interaction leads to the release of BECLIN from its association with Bcl-2. Consequently, this dissociation facilitates an upregulation in the expression of BECLIN
Paper: The Therapeutic Potential of a Strategy to Prevent Acute Myeloid Leukemia Stem Cell Reprogramming in Older Patients. Moon Nyeo Park, et al. Int J Mol Sci. 2023 Aug;24(15). PMC10418941, F4
Pathway figure: LSCs mechanism that employs fat as fuel
